Reaction: coenzyme B,coenzyme M,ferredoxin:formate oxidoreductase
KEGG reaction R11944

Equation
Coenzyme B + Coenzyme M + 2 Reduced ferredoxin + 2 CO2 + 2 H+ <=> Coenzyme M 7-mercaptoheptanoylthreonine-phosphate heterodisulfide + 2 Oxidized ferredoxin + 2 Formate

Compounds
- CO2 (C00011, CO2)
- Formate (C00058, CH2O2)
- H+ (C00080, H)
- Reduced ferredoxin (C00138)
- Oxidized ferredoxin (C00139)
- Coenzyme M (C03576, C2H6O3S2)
- Coenzyme B (C04628, C11H22NO7PS)
- Coenzyme M 7-mercaptoheptanoylthreonine-phosphate heterodisulfide (C04832, C13H26NO10PS3)

Substrate-product pairs
- Coenzyme M / Coenzyme M 7-mercaptoheptanoylthreonine-phosphate heterodisulfide (RC00011)
- Coenzyme B / Coenzyme M 7-mercaptoheptanoylthreonine-phosphate heterodisulfide (RC00011)

Pathways
- Methane metabolism (map00680)
- Metabolic pathways (map01100)
- Microbial metabolism in diverse environments (map01120)
- Carbon metabolism (map01200)

Modules
- Methanogenesis, methanol => methane (M00356)
- Methanogenesis, acetate => methane (M00357)
- Methanogenesis, methylamine/dimethylamine/trimethylamine => methane (M00563)
- Methanogenesis, CO2 => methane (M00567)

Enzymes
- formate:CoB-CoM heterodisulfide,ferredoxin reductase (EC 1.8.98.6)

Orthologs
- formate dehydrogenase (coenzyme F420) beta subunit (fdhB, K00125)
- heterodisulfide reductase subunit A2 (hdrA2, K03388)
- heterodisulfide reductase subunit B2 (hdrB2, K03389)
- heterodisulfide reductase subunit C2 (hdrC2, K03390)
- F420-non-reducing hydrogenase iron-sulfur subunit (mvhD, vhuD, K14127)
- formate dehydrogenase (coenzyme F420) alpha subunit (fdhA, K22516)
